Possible Homo sapiens genes, matched automatically to the figure's text: ATM, ATR, MDM2, CDC25B, CDC25C

Caption: (a) Ingenuity pathway profiling and mapping of genes/proteins from ATM−/ATM+ cells with or without ionizing radiation treatment. The analysis is performed using Ingenuity IPA. Top, top-ranked pathway profiles (well above the threshold p-value), in which the ratio of genes/proteins detected in the experiment over the total number of proteins annotated in the pathway, is given as gray squares. Purine metabolism (encircled on the left) is shown as the third top pathway in the study. Bottom, pathway map of cell cycle G2/M DNA damage check point regulation. BRCA1 and p53 are upregulated at mRNA level 30 min after irradiation in ATCL8 cells (labeled with a dark triangle shape). Chk1, identified from 2D gel/MS, was increased at 3 h after irradiation in ATCL8 cells (encircled with a dashed line). (b) Gene networks linking RRM2 with DNA damage repair pathway proteins. Functional networks showing RRM2 connected to other major DNA repair and cell cycle proteins, such as p53, BRCA1, and HDAC1. Networks are generated using the Ingenuity IPA tool, and are merged from three subnetworks, one containing RRM2 and HDAC1, one with p53, and the third with BRCA1. The protein or gene nodes labeled with a dark triangle shape are those differentially expressed in the study. The lines (edges) connecting nodes indicate associations between proteins or genes, which encompass interaction, binding, activation, inhibition, etc. Solid lines (edges) are for direct and dashed ones for indirect associations. The figure is adapted from Hu et al. ().
Paper: Omics-Based Molecular Target and Biomarker Identification. Zhang-Zhi Hu, et al. Methods Mol Biol. ;719:547-571. PMC3742302, F6
Pathway figure: Omics-Based Molecular Target and Biomarker Identification
